speciogynine
Homo sapiens, Comparative Toxicogenomics Database, MeSH C580856

Speciogynine results in decreased activity of protein:
- CYP2C19, CYP2D6 (PMID 31707106)
- CES1 (PMID 37716419)

Speciogynine binds to protein:
- OPRM1 (PMID 27192616)

Interactions in context:
- [speciogynine results in decreased activity of CES1 protein] which results in decreased metabolism of Oseltamivir (PMID 37716419)

Effects on cell and tissue processes:
- speciogynine affects delayed rectifier potassium channel activity, in Myocytes, Cardiac (PMID 25535742)
